Regulon: MntR regulon
Species: Nocardia farcinica IFM 10152
Database: RegPrecise 3
Biological process: Manganese homeostasis
Effector: Manganese ion, (Mn2+)
Regulator family: DtxR
Regulator locus tag: nfa40520
Regulog: MntR - Nocardiaceae
Regulator type: Transcription factor
Regulation mode: repressor
Size: 3 genes in 1 operons
Method: comparative genomics reconstruction; positions are relative to the first gene's start codon

Regulated operons:
Operon mntC-mntA-mntB
  Site: AAAGTTAGGGCGTCCGAAAATT at -35 (score 5.6)
  mntC (nfa24340): Manganese ABC transporter, periplasmic-binding protein
  mntA (nfa24350): Manganese ABC transporter, ATP-binding protein
  mntB (nfa24360): Manganese ABC transporter, inner membrane permease protein
